MNXR203000: 3-geranyl-3-[(Z)-2-isocyanoethenyl]-1H-indole cyclase (hapalindole U-forming)

Reaction: 3-geranyl-3-[(Z)-2-isocyanoethenyl]-1H-indole (MNXM1108577) = hapalindole U (MNXM746511)
Mass and charge balanced.
EC numbers: 5.5.1.36 (hapalindole U synthase)

The same reaction in each source database:
- KEGG R13314 (3-geranyl-3-[(Z)-2-isocyanoethenyl]-1H-indole cyclase (hapalindole U-forming)): 3-Geranyl-3-[(Z)-2-isocyanoethenyl]-1H-indole <=> Hapalindole U
- Rhea 79303: 3-geranyl-3-[(Z)-2-isocyanoethenyl]-1H-indole = hapalindole U
